Regulon: FrmR regulon
Species: Escherichia coli K-12 MG1655
Database: RegulonDB 14.5
Description: FrmR is a formaldehyde sensor and a member of the CsoR/RcnR family of transcriptional repressors . It was first identified by Herring and Blattner (2004) as a negative regulator of the frmRAB operon; its function can be inactivated by suppression of its amber stop codon . FrmR appears to also regulate genes involved in the IncP1-type plasmid conjugation mechanism . frmR expression is induced by formaldehyde, but not by S-nitrosoglutathione . Expression of frmR is induced 41-fold upon exposure of cells to the biocide polyhexamethylene biguanide. Overexpression of frmR has no effect on the MIC of polyhexamethylene biguanide . Based on in vivo and in vitro experiments, it was shown that FrmR senses the toxic chemical formaldehyde directly, with no metal dependence, via the formation of intersubunit methylene bridges between adjacent Pro2 and Cys35 residues . The X-ray structure of the formaldehyde-treated FrmR tetramer has been identified at 2.7-Å resolution . FrmR is conserved among the Proteobacteria . FrmR: "formaldehyde-induced regulator" .
Encoded by: frmR
Also called: YaiN; FrmR
Active forms: DNA-binding transcriptional repressor FrmR
Inactive forms: FrmR-formaldehyde
Effectors that inactivate it: formaldehyde
Regulator type: transcription factor
Targets: 3 genes (0 activated, 3 repressed, 0 both)
Sequences: binding site in capitals, flanks in lower case

Regulated transcription units and genes:
- frmRAB: frmR, DNA-binding transcriptional repressor FrmR; frmA, S-(hydroxymethyl)glutathione dehydrogenase; frmB, S-formylglutathione hydrolase FrmB
    repressor, site ccagtgttatATACTATAGGGGGGTATGCATTGACATATAGAATACCCCCCTATAGTATattgcatgca at -51.0 from the first gene; strong evidence (a person inferred or reviewed a computer inference of sequence function based on similarity to a consensus sequence.; binding of purified proteins; gene expression analysis). PMID 27934966
